Signaling of pexophagy by ROS, hypoxia and inhibition of PEX5 export from peroxisomes
A mammalian pexophagy target. Suresh Subramani. Nat Cell Biol. 2015 Nov;17(11):1371-1373. PMC4957398, F2

Signaling of pexophagy by ROS, hypoxia and inhibition of PEX5 export from peroxisomes. Pexophagy depends on (a) a peroxisomal target that tags the organelle for turnover (e.g. PEX5); (b) activation of the core autophagy machinery and (c) ubiquitin-binding pexophagy adapters, such as NBR1 and p62, . All these components were studied in the ROS signaling pathway, but the role of NBR1 was not investigated. It is likely, but not definitive, that ATM is activated by ROS at peroxisomes. The pexophagy pathway studied by Nordgren et al., which identifies PEX5 as the peroxisomal target, appears to be independent of the known pexophagy adapters, p62 and NBR1, and leaves unclear how the core autophagy machinery is activated, although this machinery is involved. In hypoxia-induced pexophagy, neither the peroxisomal receptor, nor how the core autophagy machinery is activated, was studied, although this machinery is necessary. Both NBR1 and p62 are activated and relocate to the peroxisomes during hypoxia-induced pexophagy. Questionmarks denote open questions and undetermined points.

Text mining of the figure suggests these Homo sapiens genes: ATM, PEX5, NBR1, ULK1, UBC
